An enzyme

Reaction:
a [protein]-Nomega-phospho-L-arginine + H2O = a [protein]-L-arginine + phosphate

Reactions in KEGG:
Protein N(omega)-phospho-L-arginine + H2O <=> Protein-L-arginine + Orthophosphate (R11095)

Substrates:
[protein]-Nomega-phospho-L-arginine; H2O

Products:
protein-L-arginine; phosphate

The enzyme described above: protein arginine phosphatase
EC 3.9.1.2
Class: Hydrolases > Acting on phosphorus-nitrogen bonds > Acting on phosphorus-nitrogen bonds (only sub-subclass identified to date)
Systematic name: [protein]-Nomega-phospho-L-arginine phosphohydrolase
Also called: YwlE

Comment:
The enzyme, characterized from Gram-positive bacteria, hydrolyses the phosphoramidate (P-N) bond of Nomega-phospho-L-arginine residues in proteins and peptides that were phosphorylated by EC 2.7.14.1, protein arginine kinase.

Orthologs:
protein arginine phosphatase (ywlE, K20201)

History:
EC 3.9.1.2 created 2014

References:
Fuhrmann J et al. Structural basis for recognizing phosphoarginine and evolving residue-specific protein phosphatases in gram-positive bacteria. Cell Rep 3:1832-9 (2013) PMID:23770242
Trentini DB et al. Chasing Phosphoarginine Proteins: Development of a Selective Enrichment Method Using a Phosphatase Trap. Mol Cell Proteomics 13:1953-64 (2014) PMID:24825175
Elsholz AK et al. Global impact of protein arginine phosphorylation on the physiology of Bacillus subtilis. Proc Natl Acad Sci U S A 109:7451-6 (2012) PMID:22517742
